Siderophore biosynthesis in Staphylococcus aureus (strain NCTC 8325 / PS 47)

Class: Siderophore biosynthesis

Member: N-(2-amino-2-carboxyethyl)-L-glutamate synthase, gene sbnA (SAOUHSC_00075), UniProt Q2G1N3, EC 2.5.1.140
  O-phospho-L-serine + L-glutamate => N-[(2S)-2-amino-2-carboxyethyl]-L-glutamate + phosphate + H(+) [RHEA:52384] PMID:24485762
  Cofactors: pyridoxal 5'-phosphate
  Evidence for the pathway: experimental (PMID:21906287)
Member: N-((2S)-2-amino-2-carboxyethyl)-L-glutamate dehydrogenase, gene sbnB (SAOUHSC_00076), UniProt Q2G1N2, EC 1.5.1.51
  N-[(2S)-2-amino-2-carboxyethyl]-L-glutamate + NAD(+) + H2O => (S)-2,3-diaminopropanoate + 2-oxoglutarate + NADH + H(+) [RHEA:51928] PMID:24485762
  Evidence for the pathway: experimental (PMID:21906287)
Member: Staphyloferrin B synthase, gene sbnC (SAOUHSC_00077), UniProt Q2G1N1, EC 6.3.2.56
  2-[(L-alanin-3-ylcarbamoyl)methyl]-3-(2-aminoethylcarbamoyl)-2-hydroxypropanoate + 2-oxoglutarate + ATP => staphyloferrin B + AMP + diphosphate + H(+) [RHEA:59132] PMID:19775248
  Evidence for the pathway: experimental (PMID:19775248)
Member: L-2,3-diaminopropanoate--citrate ligase, gene sbnE (SAOUHSC_00079), UniProt Q2G1M9, EC 6.3.2.54
  (S)-2,3-diaminopropanoate + citrate + ATP => 2-[(L-alanin-3-ylcarbamoyl)methyl]-2-hydroxybutanedioate + AMP + diphosphate [RHEA:59124] PMID:19775248
  Function: Catalyzes the synthesis of citryl-L-2,3-diaminopropionic acid from L-2,3-diaminopropionic acid (L-Dap) and citrate, the first step in staphyloferrin B biosynthesis.
  Evidence for the pathway: experimental (PMID:14688077, PMID:19775248)
Member: 2-[(L-alanin-3-ylcarbamoyl)methyl]-3-(2-aminoethylcarbamoyl)-2-hydroxypropanoate synthase, gene sbnF (SAOUHSC_00080), UniProt Q2G1M8, EC 6.3.2.55
  2-[(2-aminoethylcarbamoyl)methyl]-2-hydroxybutanedioate + (S)-2,3-diaminopropanoate + ATP => 2-[(L-alanin-3-ylcarbamoyl)methyl]-3-(2-aminoethylcarbamoyl)-2-hydroxypropanoate + AMP + diphosphate [RHEA:59128] PMID:19775248
  Function: Catalyzes the condensation of L-2,3-diaminopropionic acid (L-Dap) and citryl-diaminoethane to form L-2,3-diaminopropionyl-citryl-diaminoethane, the third step in staphyloferrin B biosynthesis.
  Evidence for the pathway: experimental (PMID:19775248)
Member: 2-[(L-alanin-3-ylcarbamoyl)methyl]-2-hydroxybutanedioate decarboxylase, gene sbnH (SAOUHSC_00082), UniProt Q2G1M6, EC 4.1.1.117
  2-[(L-alanin-3-ylcarbamoyl)methyl]-2-hydroxybutanedioate + H(+) => 2-[(2-aminoethylcarbamoyl)methyl]-2-hydroxybutanedioate + CO2 [RHEA:59120] PMID:19775248
  Cofactors: pyridoxal 5'-phosphate
  Evidence for the pathway: experimental (PMID:19775248)
Member: ATP-dependent L-serine kinase SbnI, gene sbnI (SAOUHSC_00083), UniProt Q2G1M5, EC 2.7.1.225
  L-serine + ATP => O-phospho-L-serine + ADP + H(+) [RHEA:59112] PMID:29483190
  Regulation: Binds heme and heme binding inhibits DNA binding.
  Function: Free serine kinase that uses ATP to phosphorylate L-serine to yield O-phospho-L-serine and ADP. O-phospho-L-serine serves as a substrate for SbnA and is a precursor for staphyloferrin B biosynthesis (PubMed:29483190). Is also a DNA-binding regulatory protein that senses heme to control gene expression for siderophore biosynthesis. Binds to DNA within the sbnC coding region and is required for expression of genes in the sbn operon from sbnD onward (PubMed:26534960).
  Evidence for the pathway: experimental (PMID:26534960, PMID:29483190)
Member: Staphyloferrin A synthase, gene sfnaB (SAOUHSC_02434), UniProt Q2FW72, EC 6.3.2.57
  N(5)-[(S)-citryl]-D-ornithine + citrate + ATP => staphyloferrin A + AMP + diphosphate + H(+) [RHEA:59140] PMID:19138128
  Function: Involved in the biosynthesis of the siderophore staphyloferrin A. Catalyzes the ATP-dependent condensation of a citryl-D-ornithine intermediate, produced by SfnaD, and citrate to form staphyloferrin A.
  Evidence for the pathway: experimental (PMID:19138128)
Member: D-ornithine--citrate ligase, gene sfnaD (SAOUHSC_02436), UniProt Q2FW70, EC 6.3.2.58
  D-ornithine + citrate + ATP => N(5)-[(S)-citryl]-D-ornithine + AMP + diphosphate + H(+) [RHEA:59136] PMID:19138128
  Function: Involved in the biosynthesis of the siderophore staphyloferrin A. Catalyzes the ATP-dependent condensation of D-ornithine and citrate to form a citryl-D-ornithine intermediate.
  Evidence for the pathway: experimental (PMID:19138128)
